D-fructose-6-phosphate (cpd00072) in ModelSEED biochemistry

formula C6H11O9P, charge -2, mass 259.0; SMILES O=P([O-])([O-])OC[C@H]1OC(O)(CO)[C@@H](O)[C@@H]1O; InChIKey BGWGXPAPYGQALX-VRPWFDPXSA-L

Synonyms: 6-O-phosphonato-D-fructofuranose; CPD-18719; D-Fructose 6-phosphate; D-Fructose 6-phosphoric acid; D-Fructose6-phosphate; D-fructofuranose 6-phosphate dianion; Neuberg ester

KEGG C00085; MetaCyc CPD-18719; ChEBI 61527; BiGG f6p, f6p_B

Formed in:
- NAD + D-mannitol, 1-(dihydrogenphosphate) <=> NADH + H+ + D-fructose-6-phosphate (rxn00546, EC 1.1.1.17)
- ATP + D-Fructose <=> ADP + H+ + D-fructose-6-phosphate (rxn00547, EC 2.7.1.1, 2.7.1.4)
- H2O + D-fructose-1,6-bisphosphate => Phosphate + D-fructose-6-phosphate (rxn00549, EC 3.1.3.11)
- H2O + D-Fructose 2,6-bisphosphate => Phosphate + D-fructose-6-phosphate (rxn00550, EC 3.1.3.46)
- H2O + D-Glucosamine phosphate <=> NH3 + D-fructose-6-phosphate (rxn00552, EC 3.5.99.6)
- D-glucose-6-phosphate <=> D-fructose-6-phosphate (rxn00558, EC 5.3.1.9)
- D-mannose-6-phosphate <=> D-fructose-6-phosphate (rxn00559, EC 5.3.1.8)
- ITP + D-Fructose <=> H+ + D-fructose-6-phosphate + IDP (rxn00635, EC 2.7.1.1)
- D-Fructose + dATP <=> H+ + D-fructose-6-phosphate + dADP (rxn00842, EC 2.7.1.1)
- Glyceraldehyde3-phosphate + Sedoheptulose7-phosphate <=> D-fructose-6-phosphate + D-Erythrose4-phosphate (rxn01333, EC 2.2.1.2)
- beta-D-Glucose 6-phosphate <=> D-fructose-6-phosphate (rxn02380, EC 5.3.1.9)
- D-arabino-6-Phospho-hex-3-ulose <=> D-fructose-6-phosphate (rxn03644, EC 5.3.1.27)
- NAD + D-glucitol 6-phosphate <=> NADH + H+ + D-fructose-6-phosphate (rxn03886, EC 1.1.1.140)
- 2 Phosphate [inside] + D-fructose-6-phosphate [outside] <=> 2 Phosphate [outside] + D-fructose-6-phosphate [inside] (rxn05554)
- Allulose 6-phosphate <=> D-fructose-6-phosphate (rxn08118, EC 5.1.3.-)
- D-fructose-6-phosphate [inside] <=> D-fructose-6-phosphate [outside] (rxn08432)
- Phosphoenolpyruvate [inside] + D-Fructose [outside] => Pyruvate [inside] + D-fructose-6-phosphate [inside] (rxn08535)
- D-Fructose [outside] + Lev-EIIBCD-phosphate [inside] <=> D-fructose-6-phosphate [inside] + Lev-EIIBCD [inside] (rxn11096)
- D-Fructose + Acyl phosphate <=> Carboxylic acid + D-fructose-6-phosphate (rxn11915, EC 2.7.1.61)
- H+ [outside] + D-fructose-6-phosphate [outside] <=> H+ [inside] + D-fructose-6-phosphate [inside] (rxn12537)
- H2O + D-Glucosamine1-phosphate <=> NH3 + D-fructose-6-phosphate (rxn13141)
- NAD + D-mannitol, 1-(dihydrogenphosphate) => H2O + NADH + D-fructose-6-phosphate (rxn13142)
- ATP + D-Fructose => 3 ADP + D-fructose-6-phosphate (rxn31650, EC 2.7.1.1, 2.7.1.4)
- ITP + D-Fructose => ADP + D-fructose-6-phosphate + IDP (rxn31654, EC 2.7.1.1)
- H2O + beta-D-Fructose 1,6-bisphosphate => Phosphate + D-fructose-6-phosphate (rxn33589, EC 3.1.3.11)
- alpha-D-Glucose 6-phosphate <=> D-fructose-6-phosphate (rxn33602, EC 5.3.1.9)
- Phosphate [inside] + D-fructose-6-phosphate [outside] <=> Phosphate [outside] + D-fructose-6-phosphate [inside] (rxn34211)
- Glyceraldehyde3-phosphate + 6-deoxy-6-sulfo-D-fructose <=> D-fructose-6-phosphate + (2S)-2-hydroxy-3-oxopropane 1-sulfonate (rxn56150)
- H2O + N6-(6-phospho-D-glucosyl)-L-lysine <=> L-Lysine + D-fructose-6-phosphate (rxn57960)
Consumed in:
- ATP + D-fructose-6-phosphate <=> ADP + H+ + D-fructose-1,6-bisphosphate (rxn00545, EC 2.7.1.11)
- Phosphate + D-fructose-6-phosphate => H2O + Acetylphosphate + D-Erythrose4-phosphate (rxn00548, EC 4.1.2.22)
- PPi + D-fructose-6-phosphate <=> Phosphate + H+ + D-fructose-1,6-bisphosphate (rxn00551, EC 2.7.1.90)
- UDP-glucose + D-fructose-6-phosphate <=> UDP + H+ + 6-Phosphosucrose (rxn00553, EC 2.4.1.14)
- CTP + D-fructose-6-phosphate <=> H+ + CDP + D-fructose-1,6-bisphosphate (rxn00554, EC 2.7.1.11)
- L-Glutamine + D-fructose-6-phosphate <=> L-Glutamate + D-Glucosamine phosphate (rxn00555, EC 2.6.1.16)
- UTP + D-fructose-6-phosphate <=> UDP + H+ + D-fructose-1,6-bisphosphate (rxn00556, EC 2.7.1.11)
- ITP + D-fructose-6-phosphate <=> H+ + IDP + D-fructose-1,6-bisphosphate (rxn00557, EC 2.7.1.11)
- D-fructose-6-phosphate + Glyceraldehyde3-phosphate <=> D-Xylulose5-phosphate + D-Erythrose4-phosphate (rxn00785, EC 2.2.1.1)
- ATP + D-fructose-6-phosphate <=> ADP + H+ + D-Fructose 2,6-bisphosphate (rxn01971, EC 2.7.1.105)
- ADP + D-fructose-6-phosphate <=> AMP + H+ + D-fructose-1,6-bisphosphate (rxn04043, EC 2.7.1.146)
- D-fructose-6-phosphate <=> Glyceraldehyde3-phosphate + Glycerone (rxn08429)
- H2O + D-fructose-6-phosphate => Phosphate + D-Fructose (rxn08430)
- D-fructose-6-phosphate + GDP-mannose <=> GDP + H+ + Mannosylfructose 6-phosphate (rxn14357, EC 2.4.1.246)
- D-fructose-6-phosphate + D-Erythrose4-phosphate => Sedoheptulose7-phosphate + sn-glycero-3-Phospho-1-inositol (rxn30198)
- ATP + D-fructose-6-phosphate => 3 ADP + D-fructose-1,6-bisphosphate (rxn31649, EC 2.7.1.11)
- PPi + D-fructose-6-phosphate => ADP + Phosphate + D-fructose-1,6-bisphosphate (rxn31651, EC 2.7.1.90)
- UTP + D-fructose-6-phosphate => ADP + UDP + D-fructose-1,6-bisphosphate (rxn31652, EC 2.7.1.11)
- ITP + D-fructose-6-phosphate => ADP + IDP + D-fructose-1,6-bisphosphate (rxn31653, EC 2.7.1.11)
- PPi + D-fructose-6-phosphate <=> Phosphate + H+ + beta-D-Fructose 1,6-bisphosphate (rxn32338, EC 2.7.1.90)
- ATP + D-fructose-6-phosphate <=> ADP + H+ + beta-D-Fructose 1,6-bisphosphate (rxn33754, EC 2.7.1.11)